# Periodic genes peaking at 40 to 49% of the cell cycle

Organism: Saccharomyces cerevisiae S288C
Source: Cyclebase 3.0 (Santos et al. 2015, PMID:25378319)

Peak time is given as a percentage of the cycle, counted from cell division.

Genes (59):
- AIM34 (Aim34p): (rank 38, peak 49%)
- ALG5 (dolichyl-phosphate beta-glucosyltransferase): (rank 484, peak 46%)
- ALG7 (UDP-N-acetylglucosamine--dolichyl-phosphate N-acetylglucosaminephosphotransferase): (rank 222, peak 44%)
- ARP7 (Arp7p): (rank 438, peak 46%)
- ASK1 (Ask1p): (rank 429, peak 47%)
- BFA1 (Bfa1p): (rank 267, peak 40%)
- CIS3 (Cis3p): (rank 388, peak 47%)
- CLB4 (B-type cyclin CLB4): (rank 238, peak 47%)
- CSN9 (Csn9p): (rank 501, peak 45%)
- CWP1 (Cwp1p): (rank 171, peak 45%)
- DAM1 (Dam1p): (rank 458, peak 41%)
- DSN1 (MIND complex subunit DSN1): (rank 182, peak 49%)
- ECM33 (Ecm33p): (rank 456, peak 48%)
- ELM1 (serine/threonine protein kinase ELM1): (rank 233, peak 49%)
- FHL1 (Fhl1p): (rank 555, peak 49%)
- FLR1 (Flr1p): (rank 339, peak 46%)
- GAS3 (putative 1,3-beta-glucanosyltransferase): (rank 17, peak 49%)
- GDA1 (guanosine diphosphatase): (rank 282, peak 42%)
- GPI11 (mannose-ethanolamine phosphotransferase GPI11): (rank 421, peak 46%)
- GSR1 (Gsr1p): (rank 600, peak 45%)
- GTT3 (Gtt3p): (rank 165, peak 49%)
- HOS3 (histone deacetylase): (rank 98, peak 48%)
- HTA2 (histone H2A): (rank 23, peak 40%)
- INP2 (Inp2p): (rank 260, peak 49%)
- KAR9 (Kar9p): (rank 599, peak 44%)
- KIN4 (putative serine/threonine protein kinase KIN4): (rank 473, peak 48%)
- KIP1 (Kip1p): (rank 243, peak 41%)
- KIP3 (tubulin-dependent ATPase KIP3): (rank 330, peak 46%)
- MFB1 (Mfb1p): (rank 418, peak 46%)
- MYO2 (myosin 2): (rank 354, peak 44%)
- NAM8 (Nam8p): (rank 211, peak 46%)
- NDD1 (Ndd1p): (rank 325, peak 42%)
- NNF1 (MIND complex subunit NNF1): (rank 448, peak 48%)
- NRM1 (Nrm1p): (rank 37, peak 42%)
- PDP3 (Pdp3p): (rank 92, peak 45%)
- PLB2 (lysophospholipase): (rank 312, peak 47%)
- RAP1 (DNA-binding transcription factor RAP1): (rank 523, peak 49%)
- REB1 (DNA-binding protein REB1): (rank 539, peak 49%)
- SBH1 (Arf family guanine nucleotide exchange factor SBH1): (rank 321, peak 47%)
- SGO1 (Sgo1p): (rank 126, peak 44%)
- SIM1 (putative glucosidase SIM1): (rank 87, peak 48%)
- SPC25 (kinetochore-associated Ndc80 complex subunit SPC25): (rank 582, peak 44%)
- SRL1 (Srl1p): (rank 128, peak 42%)
- SRS2 (DNA helicase SRS2): (rank 279, peak 43%)
- STU2 (Stu2p): (rank 114, peak 42%)
- SVL3 (Svl3p): (rank 313, peak 40%)
- TBF1 (Tbf1p): (rank 348, peak 44%)
- TDA7 (Tda7p): (rank 245, peak 49%)
- TEL2 (Tel2p): (rank 152, peak 42%)
- TOF2 (Tof2p): (rank 134, peak 45%)
- TUB2 (beta-tubulin): (rank 187, peak 48%)
- TUP1 (chromatin-silencing transcriptional regulator TUP1): (rank 524, peak 45%)
- VID22 (Vid22p): (rank 280, peak 44%)
- WHI3 (mRNA-binding protein WHI3): (rank 382, peak 44%)
- YDR133C: (rank 571, peak 44%)
- YHP1 (Yhp1p): (rank 200, peak 48%)
- YJL118W (uncharacterized protein): (rank 191, peak 40%)
- YLL066W-A: (rank 11, peak 46%)
- YOR248W: (rank 226, peak 42%)

Parent terms: is a Cell-cycle periodic genes (top 600 by Cyclebase rank)
